cyclopiazonic acid
Bos taurus, Comparative Toxicogenomics Database, MeSH C000543

Effects on cell and tissue processes:
- ADCYAP1 protein modified form promotes the reaction [cyclopiazonic acid results in increased positive regulation of cytosolic calcium ion concentration], in Adrenal Medulla, Chromaffin Cells, Cells, Cultured (PMID 12183654)
- Calcium Chloride promotes the reaction [cyclopiazonic acid results in increased positive regulation of cytosolic calcium ion concentration], in Adrenal Medulla, Chromaffin Cells, Cells, Cultured (PMID 12183654)
- cyclopiazonic acid inhibits the reaction [ADCYAP1 protein modified form results in increased positive regulation of cytosolic calcium ion concentration], in Adrenal Medulla, Chromaffin Cells, Cells, Cultured (PMID 12183654)
- cyclopiazonic acid inhibits the reaction [KNG1 protein modified form results in increased positive regulation of cytosolic calcium ion concentration], in Adrenal Medulla, Chromaffin Cells, Cells, Cultured (PMID 12183654)
- cyclopiazonic acid results in increased positive regulation of cytosolic calcium ion concentration, in Adrenal Medulla, Chromaffin Cells, Cells, Cultured (PMID 12183654)
- cyclopiazonic acid inhibits the reaction [Caffeine results in increased vasoconstriction], in Pulmonary Artery (PMID 8627549)
- cyclopiazonic acid inhibits the reaction [Halothane results in increased vasoconstriction], in Pulmonary Artery (PMID 8627549)
